Text mining of the figure suggests these Homo sapiens genes: PLIN5, PIK3CA, PIK3CB, PIK3CD, PIK3CG, PIK3R3, PIK3R4, PIK3R5, PIK3R6, PIK3R1, PIK3R2, AKT1, AKT2, AKT3, EPHB2, MAPK1, MAPK3, GABPA, NFE2L2, HMOX1, CASP1, CASP2, CASP4, CASP5, CASP6, CASP8, CASP9, CASP10, CASP12, CASP14, CASP3, CASP7, TLE4, TFF1

Caption: Schematic representation of the main findings of this study. In the context of palmitate-induced lipotoxicity, Plin5 activates PI3K/Akt and ERK signaling, which induces Nrf2 translocation to the nucleus where it binds with ARE, enhances the transcription of down-stream antioxidant enzymes GCLC and HO-1. Then, the antioxidant defense system is enhanced as manifested by decrease in cellular ROS production and elevated in GSH level. These cascade events ultimately contribute to the protective effects against mitochondrial-associated apoptosis and β-cell dysfunction. GCLC, glutamate-cysteine ligase catalytic subunit; GSH, glutathione; HO-1, heme oxygenase-1; ROS, reactive oxygen species.
Paper: Perilipin 5 Reduces Oxidative Damage Associated With Lipotoxicity by Activating the PI3K/ERK-Mediated Nrf2-ARE Signaling Pathway in INS-1 Pancreatic β-Cells. Yunxia Zhu, et al. Front Endocrinol (Lausanne). 2020;11:166. PMC7136399, F6
Pathway figure: Main findings of this study
